cytoplasm (part 3 of 3)
Organism: Homo sapiens
Source: Ramilowski location, location

Members (7946):
- PRAM1, PRC1, PRCC, PRCD, PRCP, PRDM1, PRDM2, PRDX1, PRDX2, PRDX4, PRDX5, PRDX6, PREP, PREPL, PREX1, PREX2, PRF1, PRICKLE1, PRICKLE3, PRICKLE4, PRIM1, PRKAA1, PRKAA2, PRKAB1, PRKAB2, PRKACA, PRKACB, PRKACG, PRKAG2, PRKAG3, PRKAR1A, PRKAR1B, PRKAR2A, PRKAR2B, PRKCA, PRKCB, PRKCD, PRKCE, PRKCG, PRKCH, PRKCI, PRKCQ, PRKCZ, PRKD1, PRKD2, PRKD3, PRKDC, PRKG1, PRKN, PRKRA
- PRKRIP1, PRKX, PRMT1, PRMT2, PRMT3, PRMT5, PRMT7, PRMT8, PRMT9, PRNP, PROX1, PRP4K, PRPF19, PRPF3, PRPF4, PRPF40A, PRPF8, PRPH, PRPS1, PRPS1L1, PRPS2, PRPSAP1, PRPSAP2, PRR11, PRRC1, PRRC2A, PRRC2B, PRRC2C, PRRT3, PRSS16, PRSS21, PRSS27, PRSS50, PRTFDC1, PRTN3, PRUNE1, PRUNE2, PRX, PRXL2A, PRXL2B, PRXL2C, PSAT1, PSD, PSD2, PSD3, PSD4, PSEN1, PSIP1, PSKH1, PSMA1
- PSMA2, PSMA3, PSMA4, PSMA5, PSMA6, PSMA7, PSMA8, PSMB1, PSMB10, PSMB11, PSMB2, PSMB3, PSMB4, PSMB5, PSMB6, PSMB7, PSMB8, PSMB9, PSMC1, PSMC2, PSMC3, PSMC4, PSMC5, PSMC6, PSMD1, PSMD10, PSMD11, PSMD12, PSMD13, PSMD14, PSMD2, PSMD3, PSMD4, PSMD5, PSMD7, PSMD9, PSME1, PSME2, PSME3, PSME4, PSMG1, PSMG4, PSPC1, PSPH, PSRC1, PSTK, PSTPIP1, PSTPIP2, PTBP1, PTCHD3
- PTDSS1, PTDSS2, PTEN, PTF1A, PTGDS, PTGER3, PTGER4, PTGES2, PTGES3, PTGES3L, PTGR1, PTGR2, PTGS2, PTHLH, PTK2, PTK2B, PTK6, PTMA, PTOV1, PTP4A1, PTP4A2, PTP4A3, PTPA, PTPMT1, PTPN1, PTPN11, PTPN12, PTPN13, PTPN14, PTPN18, PTPN2, PTPN20, PTPN21, PTPN22, PTPN23, PTPN3, PTPN4, PTPN5, PTPN6, PTPN7, PTPN9, PTPRA, PTPRB, PTPRC, PTPRD, PTPRE, PTPRF, PTPRG, PTPRH, PTPRJ
- PTPRK, PTPRM, PTPRN, PTPRN2, PTPRO, PTPRQ, PTPRR, PTPRS, PTPRT, PTPRU, PTPRZ1, PTRH2, PTRHD1, PTS, PTTG1, PTTG1IP, PTTG2, PUDP, PUM1, PUM2, PURA, PUS1, PVALB, PXDNL, PXK, PXN, PYCARD, PYCR1, PYCR2, PYCR3, PYDC1, PYDC2, PYGB, PYGM, PYM1, PYROXD1, PYROXD2, QARS1, QDPR, QKI, QNG1, QSOX2, QTRT1, QTRT2, R3HDM1, R3HDM2, RAB10, RAB11A, RAB11B, RAB11FIP1
- RAB11FIP2, RAB11FIP3, RAB11FIP5, RAB12, RAB13, RAB14, RAB15, RAB17, RAB18, RAB19, RAB1B, RAB20, RAB21, RAB23, RAB24, RAB25, RAB26, RAB27A, RAB27B, RAB29, RAB2A, RAB2B, RAB30, RAB31, RAB32, RAB33A, RAB33B, RAB34, RAB35, RAB36, RAB37, RAB38, RAB39A, RAB39B, RAB3A, RAB3B, RAB3C, RAB3D, RAB3GAP1, RAB3GAP2, RAB3IL1, RAB3IP, RAB40A, RAB40AL, RAB40B, RAB40C, RAB41, RAB42, RAB43, RAB44
- RAB4A, RAB4B, RAB5A, RAB5B, RAB5C, RAB6A, RAB6B, RAB6C, RAB8A, RAB8B, RAB9A, RABAC1, RABEP1, RABEP2, RABEPK, RABGAP1, RABGAP1L, RABGEF1, RABGGTA, RABGGTB, RABL2A, RABL2B, RABL3, RABL6, RAC1, RAC2, RAC3, RACGAP1, RACK1, RAD1, RAD21, RAD23B, RAD50, RAD51, RAD51B, RAD51C, RAD52, RAD9A, RADIL, RAE1, RAF1, RAI1, RAI14, RAI2, RALA, RALB, RALBP1, RALGAPA1, RALGAPA2, RALGAPB
- RALGDS, RALGPS1, RALGPS2, RALY, RAMP2, RAMP3, RAN, RANBP1, RANBP10, RANBP17, RANBP2, RANBP3, RANBP6, RANBP9, RANGAP1, RANGRF, RAP1A, RAP1B, RAP1GAP, RAP1GAP2, RAP2A, RAP2B, RAP2C, RAPGEF1, RAPGEF2, RAPGEF3, RAPGEF4, RAPGEF6, RAPH1, RAPSN, RARA, RARB, RARS1, RARS2, RASA1, RASA2, RASA3, RASA4, RASA4B, RASAL2, RASAL3, RASD1, RASEF, RASGEF1A, RASGRF1, RASGRF2, RASGRP1, RASGRP2, RASGRP3, RASGRP4
- RASIP1, RASL10A, RASL10B, RASL12, RASSF1, RASSF10, RASSF2, RASSF3, RASSF4, RASSF5, RASSF6, RASSF7, RASSF8, RASSF9, RAVER1, RAVER2, RB1CC1, RBBP5, RBBP6, RBBP8, RBBP9, RBCK1, RBFOX1, RBFOX2, RBFOX3, RBKS, RBL1, RBL2, RBM12, RBM12B, RBM14, RBM19, RBM22, RBM24, RBM25, RBM26, RBM27, RBM3, RBM33, RBM38, RBM4, RBM42, RBM43, RBM44, RBM45, RBM4B, RBM8A, RBMS2, RBMS3, RBMX2
- RBMY1A1, RBP1, RBP2, RBP5, RBP7, RBPJ, RBPMS, RBX1, RC3H1, RC3H2, RCAN1, RCAN3, RCBTB1, RCBTB2, RCC1, RCC1L, RCC2, RCCD1, RCHY1, RCVRN, RDH10, RDH16, RDH5, RDH8, RDM1, RDX, RECK, RECQL4, RECQL5, REEP4, REG3A, REG3G, REG4, REL, RELA, RELB, RELCH, RELT, REM1, REM2, RENBP, REPS1, REPS2, RERE, RERG, RERGL, RETN, RFC1, RFESD, RFFL
- RFK, RFPL1, RFWD3, RFXANK, RGCC, RGL1, RGL2, RGL3, RGL4, RGN, RGP1, RGPD1, RGPD2, RGPD3, RGPD4, RGPD6, RGPD8, RGS1, RGS10, RGS11, RGS13, RGS14, RGS16, RGS17, RGS18, RGS19, RGS2, RGS20, RGS21, RGS3, RGS4, RGS5, RGS6, RGS7, RGS7BP, RGS8, RGS9, RHEB, RHEBL1, RHOA, RHOB, RHOBTB1, RHOBTB2, RHOC, RHOD, RHOF, RHOG, RHOH, RHOJ, RHOQ
- RHOU, RHOV, RHOXF1, RHPN1, RHPN2, RIBC1, RIBC2, RIC8A, RIC8B, RICTOR, RIDA, RIF1, RIGI, RILP, RILPL1, RILPL2, RIMBP2, RIMBP3, RIMBP3B, RIMBP3C, RIMKLA, RIMKLB, RIN1, RIN2, RIN3, RING1, RINT1, RIOK1, RIOK2, RIOK3, RIPK1, RIPK2, RIPK3, RIPK4, RIPOR1, RIPOR2, RIPOR3, RIT1, RIT2, RITA1, RLBP1, RLIG1, RLN2, RMDN1, RMDN2, RMDN3, RMND5A, RMND5B, RNASE2, RNASE3
- RNASEH1, RNASEH2C, RNASEL, RNASET2, RND1, RND2, RND3, RNF10, RNF11, RNF111, RNF112, RNF114, RNF115, RNF123, RNF126, RNF128, RNF130, RNF133, RNF135, RNF139, RNF14, RNF144A, RNF144B, RNF146, RNF148, RNF151, RNF152, RNF17, RNF180, RNF182, RNF183, RNF186, RNF187, RNF19A, RNF19B, RNF2, RNF208, RNF213, RNF216, RNF217, RNF220, RNF222, RNF223, RNF25, RNF31, RNF32, RNF34, RNF39, RNF4, RNF40
- RNF43, RNF6, RNF7, RNF8, RNFT1, RNFT2, RNH1, RNMT, RNPS1, RO60, ROBO1, ROCK1, ROCK2, ROPN1B, ROR1, ROS1, RP1, RP1L1, RP2, RPA1, RPA2, RPA3, RPAIN, RPAP1, RPAP2, RPAP3, RPE, RPE65, RPEL1, RPGR, RPGRIP1, RPGRIP1L, RPH3AL, RPIA, RPL10, RPL10A, RPL10L, RPL12, RPL13, RPL13A, RPL14, RPL17, RPL18, RPL18A, RPL19, RPL21, RPL22, RPL22L1, RPL23A, RPL24
- RPL26, RPL26L1, RPL27, RPL27A, RPL29, RPL3, RPL30, RPL31, RPL34, RPL35, RPL35A, RPL36, RPL36A, RPL36AL, RPL37, RPL37A, RPL38, RPL39L, RPL3L, RPL4, RPL5, RPL6, RPL7, RPL7A, RPL8, RPL9P8, RPLP0, RPLP1, RPLP2, RPN1, RPP30, RPRM, RPS10, RPS11, RPS12, RPS14, RPS15, RPS15A, RPS16, RPS17, RPS18, RPS2, RPS20, RPS21, RPS23, RPS24, RPS25, RPS26, RPS27, RPS27A
- RPS27L, RPS28, RPS29, RPS3, RPS3A, RPS4X, RPS4Y1, RPS4Y2, RPS6, RPS6KA1, RPS6KA2, RPS6KA3, RPS6KA5, RPS6KA6, RPS6KB1, RPS6KB2, RPS6KC1, RPS7, RPS8, RPS9, RPSA, RPTOR, RPUSD1, RPUSD2, RPUSD3, RPUSD4, RRAD, RRAGA, RRAGB, RRAGC, RRAGD, RRAS, RRAS2, RRBP1, RREB1, RRM1, RRM2, RRM2B, RRP15, RRP9, RSAD1, RSAD2, RSF1, RSL1D1, RSPH1, RSPH10B, RSPH10B2, RSPH14, RSPH3, RSPH4A
- RSPH6A, RSPH9, RSPRY1, RSRC1, RSU1, RTCA, RTCB, RTKN, RTKN2, RTN4, RTRAF, RTTN, RUFY1, RUFY4, RUNDC1, RUNX1T1, RUNX3, RUSC1, RUSC2, RUVBL1, RUVBL2, RWDD2A, RWDD2B, RWDD3, RYBP, RYK, RYR1, RYR3, S100A1, S100A10, S100A11, S100A12, S100A13, S100A14, S100A16, S100A2, S100A3, S100A4, S100A5, S100A6, S100A7, S100A7A, S100A7L2, S100A8, S100A9, S100B, S100G, S100P, S100Z, S1PR3
- SAC3D1, SACS, SAFB, SAFB2, SAG, SALL1, SALL4, SAMD1, SAMD14, SAMD4A, SAMD4B, SAMD9, SAMD9L, SAMHD1, SAMM50, SAMSN1, SAP18, SAP25, SAPCD2, SAR1A, SAR1B, SARG, SARM1, SARNP, SARS1, SARS2, SART1, SART3, SASH3, SASS6, SAT1, SAT2, SATB2, SATL1, SAV1, SAXO4, SBDS, SBF1, SBF2, SBK1, SBK2, SBK3, SCAF1, SCAF11, SCAF4, SCAI, SCAMP1, SCAMP2, SCAMP3, SCAND1
- SCAPER, SCARA3, SCCPDH, SCEL, SCFD1, SCFD2, SCGN, SCHIP1, SCIN, SCLT1, SCLY, SCN5A, SCOC, SCP2, SCPEP1, SCRIB, SCRN1, SCRN2, SCRN3, SCRT1, SCTR, SCUBE1, SCYL1, SCYL2, SCYL3, SDAD1, SDCBP, SDCBP2, SDCCAG8, SDF4, SDHA, SDK1, SDR39U1, SDR9C7, SDS, SDSL, SEC13, SEC14L2, SEC14L3, SEC14L4, SEC16B, SEC23A, SEC23B, SEC23IP, SEC24A, SEC24B, SEC24C, SEC24D, SEC31A, SEC31B
- SEC61G, SEC62, SELENBP1, SELENOS, SELENOW, SEM1, SEMA3F, SEMA4B, SEMA6D, SEMG1, SEMG2, SENP1, SENP2, SENP3, SENP6, SEPHS1, SEPHS2, SEPSECS, SEPTIN1, SEPTIN10, SEPTIN11, SEPTIN12, SEPTIN14, SEPTIN2, SEPTIN3, SEPTIN4, SEPTIN5, SEPTIN6, SEPTIN7, SEPTIN8, SEPTIN9, SERAC1, SERBP1, SERGEF, SERHL2, SERINC1, SERPINA1, SERPINA3, SERPINA9, SERPINB1, SERPINB10, SERPINB11, SERPINB12, SERPINB13, SERPINB2, SERPINB3, SERPINB4, SERPINB5, SERPINB6, SERPINB7
- SERPINB8, SERPINB9, SERPIND1, SESTD1, SET, SETBP1, SETD2, SETX, SF1, SF3B2, SF3B3, SFI1, SFN, SFPQ, SFRP2, SFXN1, SGCA, SGCB, SGCD, SGCE, SGCG, SGCZ, SGIP1, SGK1, SGK2, SGO1, SGPP1, SGSM3, SGTA, SGTB, SH2B1, SH2B2, SH2B3, SH2D1A, SH2D1B, SH2D2A, SH2D3A, SH2D3C, SH2D4A, SH2D4B, SH2D5, SH2D6, SH2D7, SH3BGRL2, SH3BGRL3, SH3BP2, SH3BP4, SH3D19, SH3D21, SH3GL1
- SH3GL2, SH3GL3, SH3GLB1, SH3GLB2, SH3KBP1, SH3PXD2A, SH3PXD2B, SH3RF1, SH3RF2, SH3RF3, SH3TC1, SH3YL1, SHANK1, SHANK2, SHANK3, SHARPIN, SHB, SHC1, SHC2, SHC3, SHC4, SHCBP1, SHCBP1L, SHD, SHE, SHF, SHMT1, SHMT2, SHOC2, SHOX, SHPK, SHQ1, SHROOM1, SHROOM2, SHROOM3, SHROOM4, SIAE, SIAH1, SIAH2, SIAH3, SIDT2, SIGIRR, SIK1, SIK2, SIK3, SIKE1, SIM2, SIN3A, SINHCAF, SIPA1
- SIPA1L1, SIRT1, SIRT2, SIRT3, SIRT5, SIRT7, SIVA1, SIX1, SIX4, SIX5, SIX6OS1, SKA1, SKA2, SKA3, SKAP1, SKAP2, SKI, SKIC2, SKIC3, SKIC8, SKOR2, SKP1, SKP2, SLA, SLA2, SLAIN1, SLAIN2, SLBP, SLC10A4, SLC11A2, SLC18A1, SLC1A1, SLC1A4, SLC25A12, SLC25A17, SLC25A32, SLC25A47, SLC26A8, SLC26A9, SLC27A1, SLC2A1, SLC2A10, SLC2A12, SLC2A4, SLC2A4RG, SLC30A4, SLC30A9, SLC36A2, SLC37A4, SLC38A2
- SLC39A3, SLC3A2, SLC40A1, SLC46A1, SLC4A1AP, SLC4A2, SLC5A8, SLC6A3, SLC6A4, SLC7A5, SLC7A6OS, SLC7A8, SLC8B1, SLK, SLMAP, SLU7, SMAD1, SMAD2, SMAD3, SMAD4, SMAD5, SMAD6, SMAD7, SMAD9, SMAP1, SMAP2, SMARCA2, SMARCC1, SMARCD3, SMC1A, SMC2, SMC4, SMCP, SMG1, SMG5, SMG6, SMG7, SMG9, SMIM12, SMN1, SMOX, SMS, SMTN, SMTNL1, SMTNL2, SMU1, SMURF1, SMURF2, SMYD1, SMYD2
- SMYD3, SMYD5, SNAI1, SNAI2, SNAP23, SNAP25, SNAP29, SNAP47, SNAP91, SNAPIN, SNCA, SNCAIP, SNCB, SNCG, SND1, SNF8, SNIP1, SNN, SNPH, SNRNP70, SNRPB, SNRPB2, SNRPD1, SNRPE, SNRPF, SNRPG, SNTA1, SNTB1, SNTB2, SNTG1, SNTG2, SNTN, SNUPN, SNX1, SNX10, SNX12, SNX13, SNX14, SNX15, SNX16, SNX17, SNX18, SNX2, SNX20, SNX25, SNX27, SNX3, SNX30, SNX32, SNX33
- SNX4, SNX5, SNX6, SNX7, SNX9, SOAT1, SOCS1, SOCS2, SOCS3, SOCS4, SOCS5, SOCS6, SOCS7, SOD1, SOHLH1, SON, SORBS1, SORBS2, SORBS3, SORD, SORL1, SOS1, SOS2, SOX10, SOX13, SOX7, SP1, SP100, SP140, SPA17, SPAG1, SPAG16, SPAG17, SPAG4, SPAG5, SPAG6, SPAG8, SPAG9, SPANXA1, SPANXB1, SPANXC, SPANXD, SPARC, SPART, SPAST, SPATA13, SPATA16, SPATA17, SPATA18, SPATA2
- SPATA20, SPATA21, SPATA24, SPATA2L, SPATA31H1, SPATA4, SPATA6, SPATC1, SPATC1L, SPATS2, SPATS2L, SPDL1, SPDYC, SPDYE1, SPDYE2, SPDYE2B, SPDYE3, SPDYE4, SPECC1L, SPEF1, SPEF2, SPEM1, SPEN, SPESP1, SPG11, SPG21, SPHK1, SPHK2, SPHKAP, SPIB, SPICE1, SPIN1, SPIN2A, SPIN2B, SPINK4, SPINK7, SPIRE1, SPIRE2, SPMIP6, SPNS1, SPO16, SPR, SPRED2, SPRED3, SPRR1A, SPRR1B, SPRR2A, SPRR2B, SPRR2D, SPRR2E
- SPRR2F, SPRR2G, SPRR3, SPRR4, SPRY1, SPRY2, SPRY3, SPRY4, SPRYD7, SPSB1, SPSB2, SPSB4, SPTA1, SPTAN1, SPTB, SPTBN1, SPTBN2, SPTBN4, SPTBN5, SPZ1, SQSTM1, SRA1, SRARP, SRBD1, SRC, SRCIN1, SREK1IP1, SRFBP1, SRGAP1, SRGAP2, SRGAP2C, SRGAP3, SRGN, SRI, SRM, SRMS, SRP14, SRP19, SRP54, SRP68, SRP72, SRP9, SRPK1, SRPK2, SRPRB, SRPX2, SRR, SRRD, SRRM1, SRRM2
- SRRT, SRSF1, SRSF10, SRSF11, SRSF3, SRSF6, SRSF7, SRXN1, SRY, SS18L1, SSB, SSC5D, SSH1, SSH2, SSH3, SSNA1, SSR3, SSRP1, SSU72, SSUH2, ST13, ST20, ST6GALNAC4, STAB1, STAB2, STAC, STAC2, STAC3, STAG2, STAG3, STAM, STAM2, STAMBP, STAMBPL1, STAP1, STAP2, STARD10, STARD13, STARD3, STARD3NL, STARD5, STARD6, STARD7, STARD9, STAT1, STAT2, STAT3, STAT4, STAT5A, STAT5B
- STAT6, STAU1, STAU2, STC1, STH, STIL, STIM1, STING1, STIP1, STK10, STK11, STK11IP, STK16, STK24, STK25, STK3, STK31, STK32C, STK33, STK35, STK36, STK38, STK38L, STK39, STK4, STK40, STMN1, STMN2, STMN3, STMN4, STOM, STON1, STON2, STOX1, STPG1, STRA8, STRADA, STRADB, STRAP, STRBP, STRIP1, STRIP2, STRN, STRN3, STRN4, STUB1, STX11, STX16, STX17, STX7
- STX8, STXBP1, STXBP2, STXBP3, STXBP4, STXBP5, STXBP5L, STXBP6, STYK1, STYXL1, STYXL2, SUB1, SUCLA2, SUDS3, SUFU, SUGP2, SUGT1, SULT1A1, SULT1A2, SULT1A3, SULT1A4, SULT1B1, SULT1C2, SULT1C3, SULT1C4, SULT1E1, SULT2A1, SULT2B1, SULT4A1, SULT6B1, SUMO1, SUMO2, SUMO3, SUN1, SUPT16H, SUPT6H, SUPV3L1, SURF2, SURF4, SURF6, SVEP1, SVIL, SWAP70, SYAP1, SYBU, SYK, SYMPK, SYN1, SYNC, SYNCRIP
- SYNE1, SYNE2, SYNE3, SYNGAP1, SYNJ1, SYNJ2, SYNJ2BP, SYNM, SYNPO, SYNPO2, SYNPO2L, SYNRG, SYP, SYPL1, SYT1, SYT10, SYT11, SYT15, SYT3, SYT4, SYT6, SYT7, SYT9, SYTL1, SYTL2, SYTL5, SZRD1, TAB1, TAB2, TACC1, TACC2, TACC3, TACSTD2, TAF15, TAF2, TAF4B, TAF7, TAF7L, TAF8, TAFA2, TAFAZZIN, TAGAP, TAGLN, TAGLN2, TAGLN3, TALDO1, TAMALIN, TANK, TAOK1, TAOK2
- TAOK3, TAP1, TAP2, TARBP1, TARBP2, TARS1, TARS2, TARS3, TASP1, TAT, TATDN1, TATDN2, TATDN3, TAX1BP1, TAX1BP3, TBATA, TBC1D10A, TBC1D10B, TBC1D10C, TBC1D13, TBC1D15, TBC1D16, TBC1D17, TBC1D2, TBC1D21, TBC1D23, TBC1D24, TBC1D25, TBC1D28, TBC1D2B, TBC1D3, TBC1D30, TBC1D32, TBC1D3F, TBC1D3G, TBC1D3H, TBC1D4, TBC1D5, TBC1D7, TBC1D8, TBC1D8B, TBC1D9, TBC1D9B, TBCA, TBCB, TBCC, TBCCD1, TBCD, TBCE, TBCEL
- TBK1, TBPL1, TBPL2, TBX20, TBX3, TCAF1, TCAF2, TCAP, TCEA1, TCF20, TCF4, TCHH, TCHHL1, TCHP, TCIRG1, TCL1A, TCOF1, TCP1, TCTE1, TCTN1, TCTN2, TDO2, TDP1, TDP2, TDRD1, TDRD15, TDRD3, TDRD5, TDRD6, TDRD7, TDRD9, TDRKH, TDRP, TEC, TECPR2, TEK, TEKT1, TEKT2, TEKT3, TEKT4, TEKT5, TEKTL1, TELO2, TENM1, TENM4, TENT2, TENT4B, TEP1, TEPSIN, TERB2
- TERF1, TERF2IP, TERT, TES, TESC, TESK1, TESK2, TESMIN, TESPA1, TET1, TET3, TEX10, TEX14, TEX22, TF, TFCP2, TFDP3, TFE3, TFEB, TFF1, TFF2, TFG, TFIP11, TFPI, TFR2, TGFA, TGFB1I1, TGFBI, TGFBR2, TGFBR3, TGFBRAP1, TGM1, TGM2, TGM3, TGM5, TGM6, TGM7, TGS1, TH, THADA, THAP11, THEM4, THEMIS, THG1L, THOC1, THOC2, THOC5, THOC7, THOP1, THRAP3
- THRB, THRSP, THTPA, THUMPD1, THUMPD2, THUMPD3, TIA1, TIAL1, TIAM1, TIAM2, TICAM2, TIFA, TIGAR, TIMELESS, TIMP4, TIPIN, TIPRL, TIRAP, TJP1, TJP2, TJP3, TK1, TKFC, TKTL1, TLE2, TLE3, TLE6, TLK2, TLN1, TLN2, TLR4, TLX2, TMA7, TMC8, TMCC1, TMCC2, TMCC3, TMCO1, TMCO6, TMED8, TMEM127, TMEM143, TMEM18, TMEM184B, TMEM216, TMEM250, TMEM259, TMEM263, TMEM273, TMEM276
- TMEM67, TMEM78, TMEM86B, TMEM8B, TMEM9, TMEM97, TMF1, TMIGD3, TMOD1, TMOD2, TMOD3, TMOD4, TMPO, TMPRSS11A, TMPRSS11D, TMPRSS3, TMSB10, TMSB15A, TMSB15B, TMSB4X, TMSB4Y, TMT1A, TMT1B, TMUB1, TNFAIP1, TNFAIP3, TNFAIP8, TNFAIP8L1, TNFAIP8L2, TNFAIP8L3, TNFRSF10C, TNFRSF10D, TNFRSF11A, TNFRSF6B, TNFRSF8, TNFSF11, TNFSF14, TNFSF18, TNIK, TNIP1, TNIP2, TNIP3, TNK1, TNK2, TNKS, TNKS1BP1, TNKS2, TNNC1, TNNC2, TNNI1
- TNNI2, TNNI3K, TNNT1, TNNT2, TNNT3, TNPO1, TNPO2, TNPO3, TNRC6A, TNRC6B, TNRC6C, TNS1, TNS2, TNS4, TOB1, TOB2, TOLLIP, TOM1, TOM1L1, TOMM34, TOMT, TONSL, TOP1, TOP2A, TOP2B, TOP3B, TOPAZ1, TOPBP1, TOR1A, TOR1B, TOR3A, TOR4A, TP53, TP53BP1, TP53BP2, TP53I11, TP53I13, TP53I3, TP53INP1, TP53INP2, TP53TG3E, TP53TG5, TP73, TPD52L2, TPD52L3, TPGS1, TPGS2, TPH1, TPH2, TPI1
- TPK1, TPM1, TPM2, TPM3, TPM4, TPMT, TPP2, TPPP, TPPP2, TPPP3, TPR, TPRG1, TPRG1L, TPRKB, TPRN, TPSAB1, TPSB2, TPT1, TPTE, TPTE2, TPX2, TRA2A, TRA2B, TRADD, TRAF1, TRAF2, TRAF3, TRAF3IP1, TRAF3IP2, TRAF3IP3, TRAF4, TRAF5, TRAF6, TRAF7, TRAIP, TRAK1, TRAK2, TRANK1, TRAP1, TRAPPC12, TRAPPC2, TRAPPC2L, TRAPPC3, TRAPPC4, TRAPPC8, TRAPPC9, TREML1, TREX1, TREX2, TRIAP1
- TRIB1, TRIB2, TRIM10, TRIM11, TRIM13, TRIM14, TRIM15, TRIM16, TRIM16L, TRIM2, TRIM21, TRIM22, TRIM23, TRIM24, TRIM25, TRIM27, TRIM29, TRIM3, TRIM31, TRIM32, TRIM34, TRIM35, TRIM36, TRIM37, TRIM39, TRIM4, TRIM41, TRIM42, TRIM44, TRIM45, TRIM46, TRIM47, TRIM5, TRIM50, TRIM52, TRIM54, TRIM55, TRIM56, TRIM59, TRIM6, TRIM62, TRIM63, TRIM67, TRIM68, TRIM69, TRIM7, TRIM71, TRIM72, TRIM73, TRIM74
- TRIM9, TRIO, TRIOBP, TRIP10, TRIP11, TRIP4, TRIP6, TRIT1, TRMO, TRMT11, TRMT112, TRMT12, TRMT1L, TRMT44, TRMT5, TRNAU1AP, TROAP, TRPC4AP, TRPM1, TRPM3, TRPM5, TRPM7, TRPV2, TRUB2, TSC1, TSC2, TSC22D1, TSG101, TSGA10, TSKS, TSN, TSNAX, TSNAXIP1, TSPOAP1, TSPY1, TSPY10, TSPY2, TSPY3, TSPY4, TSPY8, TSPYL2, TSSC4, TSSK1B, TSSK2, TSSK3, TSSK4, TSSK6, TST, TSTD1, TSTD3
- TTBK1, TTBK2, TTC1, TTC12, TTC13, TTC19, TTC21A, TTC21B, TTC22, TTC23, TTC23L, TTC28, TTC29, TTC33, TTC38, TTC39A, TTC39C, TTC4, TTC5, TTC6, TTC7A, TTC7B, TTC8, TTC9, TTC9B, TTC9C, TTF2, TTI1, TTK, TTL, TTLL1, TTLL11, TTLL12, TTLL13, TTLL2, TTLL3, TTLL4, TTLL5, TTLL6, TTLL7, TTLL8, TTLL9, TTN, TTPA, TTPAL, TTR, TTYH2, TUB, TUBA1A, TUBA1B
- TUBA1C, TUBA3C, TUBA3D, TUBA3E, TUBA4A, TUBA8, TUBAL3, TUBB, TUBB1, TUBB2A, TUBB2B, TUBB3, TUBB4A, TUBB4B, TUBB6, TUBB8, TUBD1, TUBE1, TUBG1, TUBG2, TUBGCP2, TUBGCP3, TUBGCP4, TUBGCP5, TUBGCP6, TULP1, TULP2, TULP3, TULP4, TUSC1, TUSC2, TUT4, TUT7, TWF1, TWF2, TWIST2, TXK, TXLNA, TXLNB, TXLNG, TXN, TXNDC11, TXNDC17, TXNDC2, TXNDC8, TXNDC9, TXNIP, TXNL1, TXNRD1, TXNRD3
- TYK2, TYMP, TYMS, TYR, TYROBP, TYW5, U2AF1, U2AF2, UACA, UAP1, UAP1L1, UBA1, UBA3, UBA5, UBA52, UBA7, UBAC1, UBALD2, UBAP1, UBAP2, UBAP2L, UBASH3A, UBASH3B, UBB, UBC, UBD, UBE2A, UBE2B, UBE2C, UBE2D1, UBE2D2, UBE2D3, UBE2D4, UBE2E1, UBE2E3, UBE2F, UBE2G1, UBE2G2, UBE2H, UBE2I, UBE2K, UBE2L3, UBE2L6, UBE2M, UBE2N, UBE2NL, UBE2Q1, UBE2Q2, UBE2QL1, UBE2S
- UBE2U, UBE2V1, UBE2V2, UBE2Z, UBE3A, UBE3B, UBE3D, UBE4B, UBIAD1, UBL3, UBL4A, UBL4B, UBL5, UBN1, UBQLN1, UBQLN2, UBQLN4, UBQLNL, UBR1, UBR4, UBTD1, UBTD2, UBXN1, UBXN11, UBXN2A, UBXN2B, UBXN6, UCHL1, UCHL3, UCHL5, UCK2, UCKL1, UEVLD, UFC1, UFD1, UFL1, UFM1, UFSP2, UGDH, UGP2, UGT2A1, UGT2A2, UGT2A3, UGT2B10, UGT2B11, UGT2B15, UGT2B17, UGT2B28, UGT2B4, UGT2B7
- UGT3A1, UGT3A2, UGT8, UHMK1, ULK1, ULK2, ULK3, ULK4, UMODL1, UMPS, UNC119, UNC119B, UNC13A, UNC13B, UNC13C, UNC13D, UNC45A, UNC45B, UNC5CL, UNG, UNK, UNKL, UPB1, UPF1, UPF2, UPF3A, UPF3B, UPP1, UPP2, UPRT, URGCP, URI1, URM1, UROC1, UROD, USH1C, USH1G, USHBP1, USO1, USP10, USP11, USP13, USP14, USP15, USP16, USP2, USP20, USP21, USP24, USP25
- USP32, USP33, USP37, USP39, USP4, USP40, USP47, USP48, USP5, USP54, USP6, USP6NL, USP7, USP8, USP9X, USP9Y, UTP11, UTP4, UTRN, UVRAG, UXT, VAMP4, VARS1, VARS2, VASP, VAT1, VAT1L, VAV1, VAV2, VAV3, VBP1, VCL, VCP, VCPIP1, VCPKMT, VCX, VCX3A, VCX3B, VDAC2, VDR, VGF, VGLL2, VGLL4, VHL, VIL1, VILL, VIM, VIP, VIPAS39, VIRMA
- VMAC, VOPP1, VPS11, VPS13B, VPS16, VPS18, VPS25, VPS26A, VPS26B, VPS28, VPS29, VPS33B, VPS35, VPS36, VPS37A, VPS37B, VPS39, VPS41, VPS45, VPS4A, VPS4B, VPS9D1, VRK1, VRK2, VSNL1, VTA1, VWA5A, VWA5B2, VWF, WAC, WAPL, WARS1, WARS2, WAS, WASF1, WASF2, WASF3, WASHC2C, WASL, WBP11, WBP2NL, WDFY1, WDHD1, WDPCP, WDR1, WDR11, WDR13, WDR18, WDR19, WDR26
- WDR33, WDR35, WDR37, WDR38, WDR44, WDR45B, WDR47, WDR48, WDR5, WDR55, WDR6, WDR62, WDR64, WDR70, WDR72, WDR77, WDR83, WDR90, WDR91, WDR97, WDTC1, WEE1, WHAMM, WHRN, WIPF1, WIPF2, WIPF3, WIPI1, WNK1, WNK2, WNK3, WNK4, WRAP53, WRAP73, WRNIP1, WT1, WTAP, WTIP, WWC1, WWC2, WWC3, WWOX, WWP1, WWTR1, XAF1, XBP1, XDH, XIAP, XK, XKR5
- XPC, XPNPEP1, XPNPEP2, XPO1, XPO4, XPO5, XPO6, XPO7, XPOT, XRCC1, XRCC3, XRCC5, XRCC6, XRN1, XRN2, XRRA1, XYLB, YAP1, YARS1, YBX1, YBX2, YBX3, YDJC, YEATS4, YES1, YIPF3, YKT6, YME1L1, YOD1, YTHDC1, YWHAB, YWHAE, YWHAG, YWHAH, YWHAQ, YWHAZ, YY1AP1, ZAP70, ZAR1, ZAR1L, ZBED3, ZBED4, ZBP1, ZBTB17, ZBTB33, ZBTB42, ZBTB44, ZBTB46, ZBTB7A, ZBTB8A
- ZBTB8B, ZBTB8OS, ZC3H11A, ZC3H12A, ZC3H12B, ZC3H12C, ZC3H12D, ZC3H14, ZC3H15, ZC3H18, ZC3HAV1, ZC4H2, ZCCHC17, ZCRB1, ZDHHC1, ZDHHC17, ZFAND2A, ZFAND3, ZFAND4, ZFAND5, ZFAND6, ZFAT, ZFP36, ZFP36L1, ZFP36L2, ZFP91, ZFR, ZFR2, ZFTRAF1, ZFYVE1, ZFYVE16, ZFYVE19, ZFYVE26, ZFYVE28, ZFYVE9, ZHX3, ZIC1, ZIC2, ZIC3, ZKSCAN3, ZMAT1, ZMAT3, ZMIZ1, ZMYM3, ZMYND10, ZMYND15, ZMYND19, ZMYND8, ZNF175, ZNF185
- ZNF207, ZNF239, ZNF274, ZNF277, ZNF322, ZNF330, ZNF346, ZNF383, ZNF385A, ZNF395, ZNF396, ZNF397, ZNF398, ZNF410, ZNF415, ZNF425, ZNF503, ZNF540, ZNF592, ZNF609, ZNF622, ZNF638, ZNF649, ZNF675, ZNF687, ZNF703, ZNF706, ZNF746, ZNFX1, ZNG1A, ZNG1B, ZNG1C, ZNG1E, ZNG1F, ZNRF4, ZP4, ZPR1, ZRANB1, ZRANB2, ZSWIM7, ZSWIM8, ZSWIM9, ZW10, ZWILCH, ZWINT, ZYX